atp6v0e1 (ZFIN:ZDB-GENE-041010-133)
GO-CAM causal activity model. Organism: Danio rerio.

Annotated activities:
- atp6v0e1 acts causally upstream of or within optokinetic behavior [mutant phenotype: PMID 29048427]
- atp6v0e1 acts causally upstream of or within embryonic retina morphogenesis in camera-type eye [mutant phenotype: PMID 29048427]